Ortholog: tetraspanin-8
KEGG ortholog K17349
Symbol: TSPAN8

## Functional classification
* KEGG Orthology (KO) > Brite Hierarchies > Protein families: signaling and cellular processes > Exosome
* Exosome > Exosomal proteins > Exosomal proteins of colorectal cancer cells

## Genes in model organisms
* Homo sapiens (human): TSPAN8
* Mus musculus (house mouse): Tspan8
* Rattus norvegicus (rat): Tspan8

## References
* Nazarenko I et al. Cell surface tetraspanin Tspan8 contributes to molecular pathways of exosome-induced endothelial cell activation. Cancer Res 70:1668-78 (2010) PMID:20124479
